Transport Inner Membrane in Escherichia coli (part 3 of 3)
Subsystem of Zhuang2011 - Ecoli FBA with membrane economics (BioModels MODEL1105030000), a genome-scale metabolic model of Escherichia coli. It holds 307 reactions and 232 genes.

reaction | equation | compartment | EC | gene rule | PMID
phosphatidylethanolamine transport via ABC system n C141 periplasm | ATP [cytoplasm] + H2O [cytoplasm] + phosphatidylethanolamine-ditetradec-7-enoyl-n-C141 [cytoplasm] => ADP [cytoplasm] + H [cytoplasm] + phosphatidylethanolamine-ditetradec-7-enoyl-n-C141 [periplasm] + Phosphate [cytoplasm] | several | - | msbA | -
phosphatidylethanolamine transport via ABC system n C160 periplasm | ATP [cytoplasm] + H2O [cytoplasm] + phosphatidylethanolamine-dihexadecanoyl-n-C160 [cytoplasm] => ADP [cytoplasm] + H [cytoplasm] + phosphatidylethanolamine-dihexadecanoyl-n-C160 [periplasm] + Phosphate [cytoplasm] | several | - | msbA | -
phosphatidylethanolamine transport via ABC system n C161 periplasm | ATP [cytoplasm] + H2O [cytoplasm] + phosphatidylethanolamine-dihexadec-9enoyl-n-C161 [cytoplasm] => ADP [cytoplasm] + H [cytoplasm] + phosphatidylethanolamine-dihexadec-9enoyl-n-C161 [periplasm] + Phosphate [cytoplasm] | several | - | msbA | -
phosphatidylethanolamine transport via ABC system n C180 periplasm | ATP [cytoplasm] + H2O [cytoplasm] + phosphatidylethanolamine-dioctadecanoyl-n-C180 [cytoplasm] => ADP [cytoplasm] + H [cytoplasm] + phosphatidylethanolamine-dioctadecanoyl-n-C180 [periplasm] + Phosphate [cytoplasm] | several | - | msbA | -
phosphatidylethanolamine transport via ABC system n C181 periplasm | ATP [cytoplasm] + H2O [cytoplasm] + phosphatidylethanolamine-dioctadec-11-enoyl-n-C181 [cytoplasm] => ADP [cytoplasm] + H [cytoplasm] + phosphatidylethanolamine-dioctadec-11-enoyl-n-C181 [periplasm] + Phosphate [cytoplasm] | several | - | msbA | -
phosphatidylglycerol transport via ABC system n C120 periplasm | ATP [cytoplasm] + H2O [cytoplasm] + Phosphatidylglycerol-didodecanoyl-n-C120 [cytoplasm] => ADP [cytoplasm] + H [cytoplasm] + Phosphatidylglycerol-didodecanoyl-n-C120 [periplasm] + Phosphate [cytoplasm] | several | - | msbA | -
phosphatidylglycerol transport via ABC system n C140 periplasm | ATP [cytoplasm] + H2O [cytoplasm] + Phosphatidylglycerol-ditetradecanoyl-n-C140 [cytoplasm] => ADP [cytoplasm] + H [cytoplasm] + Phosphatidylglycerol-ditetradecanoyl-n-C140 [periplasm] + Phosphate [cytoplasm] | several | - | msbA | -
phosphatidylglycerol transport via ABC system n C141 periplasm | ATP [cytoplasm] + H2O [cytoplasm] + Phosphatidylglycerol-ditetradec-7-enoyl-n-C141 [cytoplasm] => ADP [cytoplasm] + H [cytoplasm] + Phosphatidylglycerol-ditetradec-7-enoyl-n-C141 [periplasm] + Phosphate [cytoplasm] | several | - | msbA | -
phosphatidylglycerol transport via ABC system n C160 periplasm | ATP [cytoplasm] + H2O [cytoplasm] + Phosphatidylglycerol-dihexadecanoyl-n-C160 [cytoplasm] => ADP [cytoplasm] + H [cytoplasm] + Phosphatidylglycerol-dihexadecanoyl-n-C160 [periplasm] + Phosphate [cytoplasm] | several | - | msbA | -
phosphatidylglycerol transport via ABC system n C161 periplasm | ATP [cytoplasm] + H2O [cytoplasm] + Phosphatidylglycerol-dihexadec-9-enoyl-n-C161 [cytoplasm] => ADP [cytoplasm] + H [cytoplasm] + Phosphatidylglycerol-dihexadec-9-enoyl-n-C161 [periplasm] + Phosphate [cytoplasm] | several | - | msbA | -
phosphatidylglycerol transport via ABC system n C180 periplasm | ATP [cytoplasm] + H2O [cytoplasm] + Phosphatidylglycerol-dioctadecanoyl-n-C180 [cytoplasm] => ADP [cytoplasm] + H [cytoplasm] + Phosphatidylglycerol-dioctadecanoyl-n-C180 [periplasm] + Phosphate [cytoplasm] | several | - | msbA | -
phosphatidylglycerol transport via ABC system n C181 periplasm | ATP [cytoplasm] + H2O [cytoplasm] + Phosphatidylglycerol-dioctadec-11-enoyl-n-C181 [cytoplasm] => ADP [cytoplasm] + H [cytoplasm] + Phosphatidylglycerol-dioctadec-11-enoyl-n-C181 [periplasm] + Phosphate [cytoplasm] | several | - | msbA | -
phosphatidylglycerophosphate transport via ABC system n C120 periplasm | ATP [cytoplasm] + H2O [cytoplasm] + Phosphatidylglycerophosphate-didodecanoyl-n-C120 [cytoplasm] => ADP [cytoplasm] + H [cytoplasm] + Phosphatidylglycerophosphate-didodecanoyl-n-C120 [periplasm] + Phosphate [cytoplasm] | several | - | msbA | -
phosphatidylglycerophosphate transport via ABC system n C140 periplasm | ATP [cytoplasm] + H2O [cytoplasm] + Phosphatidylglycerophosphate-ditetradecanoyl-n-C140 [cytoplasm] => ADP [cytoplasm] + H [cytoplasm] + Phosphatidylglycerophosphate-ditetradecanoyl-n-C140 [periplasm] + Phosphate [cytoplasm] | several | - | msbA | -
phosphatidylglycerophosphate transport via ABC system n C141 periplasm | ATP [cytoplasm] + H2O [cytoplasm] + Phosphatidylglycerophosphate-ditetradec-7-enoyl-n-C141 [cytoplasm] => ADP [cytoplasm] + H [cytoplasm] + Phosphatidylglycerophosphate-ditetradec-7-enoyl-n-C141 [periplasm] + Phosphate [cytoplasm] | several | - | msbA | -
phosphatidylglycerophosphate transport via ABC system n C160 periplasm | ATP [cytoplasm] + H2O [cytoplasm] + Phosphatidylglycerophosphate-dihexadecanoyl-n-C160 [cytoplasm] => ADP [cytoplasm] + H [cytoplasm] + Phosphatidylglycerophosphate-dihexadecanoyl-n-C160 [periplasm] + Phosphate [cytoplasm] | several | - | msbA | -
phosphatidylglycerophosphate transport via ABC system n C161 periplasm | ATP [cytoplasm] + H2O [cytoplasm] + Phosphatidylglycerophosphate-dihexadec-9-enoyl-n-C161 [cytoplasm] => ADP [cytoplasm] + H [cytoplasm] + Phosphatidylglycerophosphate-dihexadec-9-enoyl-n-C161 [periplasm] + Phosphate [cytoplasm] | several | - | msbA | -
phosphatidylglycerophosphate transport via ABC system n C180 periplasm | ATP [cytoplasm] + H2O [cytoplasm] + Phosphatidylglycerophosphate-dioctadecanoyl-n-C180 [cytoplasm] => ADP [cytoplasm] + H [cytoplasm] + Phosphatidylglycerophosphate-dioctadecanoyl-n-C180 [periplasm] + Phosphate [cytoplasm] | several | - | msbA | -
phosphatidylglycerophosphate transport via ABC system n C181 periplasm | ATP [cytoplasm] + H2O [cytoplasm] + Phosphatidylglycerophosphate-dioctadec-11-enoyl-n-C181 [cytoplasm] => ADP [cytoplasm] + H [cytoplasm] + Phosphatidylglycerophosphate-dioctadec-11-enoyl-n-C181 [periplasm] + Phosphate [cytoplasm] | several | - | msbA | -
protoheme transport via ABC system periplasm | ATP [cytoplasm] + H2O [cytoplasm] + Protoheme [cytoplasm] => ADP [cytoplasm] + H [cytoplasm] + Protoheme [periplasm] + Phosphate [cytoplasm] | several | 3.6.3.41 | ccmA and ccmB and ccmC | -
L phenylalanine reversible transport via proton symport periplasm | H [periplasm] + L-Phenylalanine [periplasm] <=> H [cytoplasm] + L-Phenylalanine [cytoplasm] | several | - | pheP or aroP | -
Pantothenate sodium symporter periplasm | Sodium [periplasm] + R-Pantothenate [periplasm] => Sodium [cytoplasm] + R-Pantothenate [cytoplasm] | several | - | panF | -
propanal transport via channel periplasm | Propanal [cytoplasm] <=> Propanal [periplasm] | several | - | - | -
NaPropionate symporter periplasm | Sodium [periplasm] + Propionate-n-C30 [periplasm] => Sodium [cytoplasm] + Propionate-n-C30 [cytoplasm] | several | - | putP | -
3 phenylpropionate transport via proton symport reversible periplasm | H [periplasm] + Phenylpropanoate [periplasm] <=> H [cytoplasm] + Phenylpropanoate [cytoplasm] | several | - | hcaT | -
L Prolinylglycine Pro Gly transport via ABC system periplasm | ATP [cytoplasm] + H2O [cytoplasm] + L-Prolinylglycine [periplasm] => ADP [cytoplasm] + H [cytoplasm] + Phosphate [cytoplasm] + L-Prolinylglycine [cytoplasm] | several | - | dppA and dppB and dppC and dppD and dppF | -
L proline transport via ABC system periplasm | ATP [cytoplasm] + H2O [cytoplasm] + L-Proline [periplasm] => ADP [cytoplasm] + H [cytoplasm] + Phosphate [cytoplasm] + L-Proline [cytoplasm] | several | - | proV and proW and proX | -
L proline reversible transport via proton symport periplasm | H [periplasm] + L-Proline [periplasm] <=> H [cytoplasm] + L-Proline [cytoplasm] | several | - | proP | -
NaProline L symporter periplasm | Sodium [periplasm] + L-Proline [periplasm] => Sodium [cytoplasm] + L-Proline [cytoplasm] | several | - | putP | -
psicoselysine transport via proton symport periplasm | H [periplasm] + psicoselysine [periplasm] => H [cytoplasm] + psicoselysine [cytoplasm] | several | - | frlA | -
putrescine transport via ABC system periplasm | ATP [cytoplasm] + H2O [cytoplasm] + Putrescine [periplasm] => ADP [cytoplasm] + H [cytoplasm] + Phosphate [cytoplasm] + Putrescine [cytoplasm] | several | 3.6.3.31 | (ydcS and ydcT and ydcU and ydcV) or (potF and potG and potH and potI) or (potA and potB and potC and potD) | -
putrescineornithine antiporter periplasm | Ornithine [cytoplasm] + Putrescine [periplasm] <=> Ornithine [periplasm] + Putrescine [cytoplasm] | several | - | potE | -
arginineornithine antiporter periplasm | L-Arginine [periplasm] + Ornithine [cytoplasm] <=> L-Arginine [cytoplasm] + Ornithine [periplasm] | several | - | ydgI | -
Arginineagmatine antiport periplasm | Agmatine [cytoplasm] + L-Arginine [periplasm] <=> Agmatine [periplasm] + L-Arginine [cytoplasm] | several | - | adiC | -
L arginine transport out via proton antiport cytoplasm to periplasm | L-Arginine [cytoplasm] + H [periplasm] => L-Arginine [periplasm] + H [cytoplasm] | several | - | argO | -
L arginine transport via ABC system periplasm | L-Arginine [periplasm] + ATP [cytoplasm] + H2O [cytoplasm] => ADP [cytoplasm] + L-Arginine [cytoplasm] + H [cytoplasm] + Phosphate [cytoplasm] | several | 3.6.3.21 | (argT and hisM and hisP and hisQ) or (artI and artJ and artM and artP and artQ) | -
ornithine transport via ABC system periplasm | ATP [cytoplasm] + H2O [cytoplasm] + Ornithine [periplasm] => ADP [cytoplasm] + H [cytoplasm] + Ornithine [cytoplasm] + Phosphate [cytoplasm] | several | 3.6.3.21 | argT and hisM and hisP and hisQ | -
putrescine transport in via proton symport | H [periplasm] + Putrescine [periplasm] => H [cytoplasm] + Putrescine [cytoplasm] | several | - | puuP or potE | -
D ribose transport via ABC system periplasm | ATP [cytoplasm] + H2O [cytoplasm] + D-Ribose [periplasm] => ADP [cytoplasm] + H [cytoplasm] + Phosphate [cytoplasm] + D-Ribose [cytoplasm] | several | 3.6.3.17 | (yjfF and ytfQ and ytfR and ytfT) or (rbsA and rbsB and rbsC and rbsD) or (alsA and alsB and alsC) | -
L rhamnose transport via proton symport periplasm | H [periplasm] + L-Rhamnose [periplasm] => H [cytoplasm] + L-Rhamnose [cytoplasm] | several | - | rhaT | -
D sorbitol transport via PEPPyr PTS periplasm | Phosphoenolpyruvate [cytoplasm] + D-Sorbitol [periplasm] => Pyruvate [cytoplasm] + D-Sorbitol-6-phosphate [cytoplasm] | several | - | ptsH and ptsI and srlA and srlB and srlE | -
L serine reversible transport via proton symport periplasm | H [periplasm] + L-Serine [periplasm] <=> H [cytoplasm] + L-Serine [cytoplasm] | several | - | sdaC or tdcC | -
L serine via sodium symport periplasm | Sodium [periplasm] + L-Serine [periplasm] => Sodium [cytoplasm] + L-Serine [cytoplasm] | several | - | sstT | -
shikimate transport in via proton symport periplasm | H [periplasm] + Shikimate [periplasm] => H [cytoplasm] + Shikimate [cytoplasm] | several | - | shiA | -
spermidine transport via ABC system periplasm | ATP [cytoplasm] + H2O [cytoplasm] + Spermidine [periplasm] => ADP [cytoplasm] + H [cytoplasm] + Phosphate [cytoplasm] + Spermidine [cytoplasm] | several | 3.6.3.31 | (potA and potB and potC and potD) or (ydcS and ydcT and ydcU and ydcV) | -
sucrose transport via PEPPyr  periplasm | Phosphoenolpyruvate [cytoplasm] + Sucrose [periplasm] => Pyruvate [cytoplasm] + Sucrose-6-phosphate [cytoplasm] | several | - | crr and murP and ptsH and ptsI | -
sulfoacetate transport via ABC system periplasm | ATP [cytoplasm] + H2O [cytoplasm] + sulfoacetate [periplasm] => ADP [cytoplasm] + H [cytoplasm] + Phosphate [cytoplasm] + sulfoacetate [cytoplasm] | several | - | ssuA and ssuB and ssuC | -
taurine transport via ABC system periplasm | ATP [cytoplasm] + H2O [cytoplasm] + Taurine [periplasm] => ADP [cytoplasm] + H [cytoplasm] + Phosphate [cytoplasm] + Taurine [cytoplasm] | several | 3.6.3.36 | tauA and tauB and tauC | -
thioldisulfide reductase DsbC | protein-disulfide-isomerase-II-oxidized [periplasm] + fused-thioldisulfide-interchange-protein-reduced [cytoplasm] => protein-disulfide-isomerase-II-reduced [periplasm] + fused-thioldisulfide-interchange-protein-oxidized [cytoplasm] | several | - | dsbC and dsbD | -
thioldisulfide reductase DsbG | fused-thioldisulfide-interchange-protein-reduced [cytoplasm] + periplasmic-disulfide-isomerasethiol-disulphide-oxidase-oxidized [periplasm] => fused-thioldisulfide-interchange-protein-oxidized [cytoplasm] + periplasmic-disulfide-isomerasethiol-disulphide-oxidase-reduced [periplasm] | several | - | dsbD and dsbG | -
thymidine transport in via proton symport periplasm | H [periplasm] + Thymidine [periplasm] => H [cytoplasm] + Thymidine [cytoplasm] | several | - | nupG or nupC | -
thymidine transport in via proton symport reversible periplasm | H [periplasm] + Thymidine [periplasm] <=> H [cytoplasm] + Thymidine [cytoplasm] | several | - | xapB | -
thiamine transport via ABC system periplasm | ATP [cytoplasm] + H2O [cytoplasm] + Thiamin [periplasm] => ADP [cytoplasm] + H [cytoplasm] + Phosphate [cytoplasm] + Thiamin [cytoplasm] | several | - | thiB and thiP and thiQ | -
thymine transport out via proton antiport periplasm | H [periplasm] + Thymine [cytoplasm] => H [cytoplasm] + Thymine [periplasm] | several | - | - | -
trehalose transport via PEPPyr PTS periplasm | Phosphoenolpyruvate [cytoplasm] + Trehalose [periplasm] => Pyruvate [cytoplasm] + alpha-alpha-Trehalose-6-phosphate [cytoplasm] | several | 2.7.1.69 | crr and ptsH and ptsI and treB | -
L tryptophan reversible transport via proton symport periplasm | H [periplasm] + L-Tryptophan [periplasm] <=> H [cytoplasm] + L-Tryptophan [cytoplasm] | several | - | aroP or mtr or tnaB | -
L tyrosine reversible transport via proton symport periplasm | H [periplasm] + L-Tyrosine [periplasm] <=> H [cytoplasm] + L-Tyrosine [cytoplasm] | several | - | tyrP or aroP or pheP | -
uracil transport in via proton symport periplasm | H [periplasm] + Uracil [periplasm] => H [cytoplasm] + Uracil [cytoplasm] | several | - | uraA | -
uracil transport in via proton symport reversible periplasm | H [periplasm] + Uracil [periplasm] <=> H [cytoplasm] + Uracil [cytoplasm] | several | - | rutG | -
Urea transport via facilitate diffusion periplasm | Urea [periplasm] <=> Urea [cytoplasm] | several | - | glpF | -
uridine transport in via proton symport periplasm | H [periplasm] + Uridine [periplasm] => H [cytoplasm] + Uridine [cytoplasm] | several | - | nupG or nupC | -
uridine transport in via proton symport reversible periplasm | H [periplasm] + Uridine [periplasm] <=> H [cytoplasm] + Uridine [cytoplasm] | several | - | xapB | -
L valine transport via ABC system periplasm | ATP [cytoplasm] + H2O [cytoplasm] + L-Valine [periplasm] => ADP [cytoplasm] + H [cytoplasm] + Phosphate [cytoplasm] + L-Valine [cytoplasm] | several | - | livF and livG and livH and livJ and livM | -
L valine reversible transport via proton symport periplasm | H [periplasm] + L-Valine [periplasm] <=> H [cytoplasm] + L-Valine [cytoplasm] | several | - | brnQ | -
xanthine transport in via proton symport periplasm | H [periplasm] + Xanthine [periplasm] => H [cytoplasm] + Xanthine [cytoplasm] | several | - | xanP | -
xanthine reversible transport periplasm | Xanthine [periplasm] <=> Xanthine [cytoplasm] | several | - | - | -
Xanthosine transport via proton symport periplasm | H [periplasm] + Xanthosine [periplasm] <=> H [cytoplasm] + Xanthosine [cytoplasm] | several | - | xapB | -
L xylulose transport in via proton symport periplasm | H [periplasm] + L-Xylulose [periplasm] => H [cytoplasm] + L-Xylulose [cytoplasm] | several | - | yiaM and yiaN and yiaO | -
D xylose transport via ABC system periplasm | ATP [cytoplasm] + H2O [cytoplasm] + D-Xylose [periplasm] => ADP [cytoplasm] + H [cytoplasm] + Phosphate [cytoplasm] + D-Xylose [cytoplasm] | several | - | xylF and xylG and xylH | -
D xylose transport in via proton symport periplasm | H [periplasm] + D-Xylose [periplasm] => H [cytoplasm] + D-Xylose [cytoplasm] | several | - | xylE | -
L arabinose transport via ABC system periplasm | L-Arabinose [periplasm] + ATP [cytoplasm] + H2O [cytoplasm] => ADP [cytoplasm] + L-Arabinose [cytoplasm] + H [cytoplasm] + Phosphate [cytoplasm] | several | 3.6.3.17 | araF and araG and araH | -
L arabinose transport via proton symport periplasm | L-Arabinose [periplasm] + H [periplasm] <=> L-Arabinose [cytoplasm] + H [cytoplasm] | several | - | araE | -
L arabinose transport via proton antiport periplasm | L-Arabinose [cytoplasm] + H [periplasm] => L-Arabinose [periplasm] + H [cytoplasm] | several | - | ydeA | -
LysineCadaverine antiporter periplasm | 1-5-Diaminopentane [cytoplasm] + H [periplasm] + L-Lysine [periplasm] => 1-5-Diaminopentane [periplasm] + H [cytoplasm] + L-Lysine [cytoplasm] | several | - | cadB | -
L lysine transport out via proton antiport cytoplasm to periplasm | H [periplasm] + L-Lysine [cytoplasm] => H [cytoplasm] + L-Lysine [periplasm] | several | - | argO | -
L lysine transport via ABC system periplasm | ATP [cytoplasm] + H2O [cytoplasm] + L-Lysine [periplasm] => ADP [cytoplasm] + H [cytoplasm] + L-Lysine [cytoplasm] + Phosphate [cytoplasm] | several | 3.6.3.21 | argT and hisM and hisP and hisQ | -
L lysine transport in via proton symport periplasm | H [periplasm] + L-Lysine [periplasm] => H [cytoplasm] + L-Lysine [cytoplasm] | several | - | lysP | -
D carnitine transport via ABC system periplasm | ATP [cytoplasm] + D-Carnitine [periplasm] + H2O [cytoplasm] => ADP [cytoplasm] + D-Carnitine [cytoplasm] + H [cytoplasm] + Phosphate [cytoplasm] | several | - | proV and proW and proX | -
D carnitine outward transport H antiport | D-Carnitine [periplasm] + H [periplasm] <=> D-Carnitine [cytoplasm] + H [cytoplasm] | several | - | proP | -
L carnitineD carnitine antiporter periplasm | D-Carnitine [cytoplasm] + L-Carnitine [periplasm] => D-Carnitine [periplasm] + L-Carnitine [cytoplasm] | several | - | caiT | -
L cysteine export via ABC system cytoplasm to periplasm | ATP [cytoplasm] + L-Cysteine [cytoplasm] + H2O [cytoplasm] => ADP [cytoplasm] + L-Cysteine [periplasm] + H [cytoplasm] + Phosphate [cytoplasm] | several | 3.6.3.21 | cydC and cydD | -
L cysteine uptake via ABC system periplasm | ATP [cytoplasm] + L-Cysteine [periplasm] + H2O [cytoplasm] => ADP [cytoplasm] + L-Cysteine [cytoplasm] + H [cytoplasm] + Phosphate [cytoplasm] | several | 3.6.3.21 | - | -
L cysteine export via facilitated transport | L-Cysteine [cytoplasm] => L-Cysteine [periplasm] | several | - | eamB or eamA | -
formate transport via proton symport uptake only periplasm | Formate [periplasm] + H [periplasm] => Formate [cytoplasm] + H [cytoplasm] | several | - | focA or focB | -
formate transport via diffusion cytoplasm to periplasm | Formate [cytoplasm] => Formate [periplasm] | several | - | focA or focB | -
glutathione export via ABC system cytoplasm to periplasm | ATP [cytoplasm] + Reduced-glutathione [cytoplasm] + H2O [cytoplasm] => ADP [cytoplasm] + Reduced-glutathione [periplasm] + H [cytoplasm] + Phosphate [cytoplasm] | several | - | cydC and cydD | -
Reduced glutathione via ABC system periplasm | ATP [cytoplasm] + Reduced-glutathione [periplasm] + H2O [cytoplasm] => ADP [cytoplasm] + Reduced-glutathione [cytoplasm] + H [cytoplasm] + Phosphate [cytoplasm] | several | - | gsiA and gsiB and gsiC and gsiD | -
Indole transport via proton symport irreversible periplasm | H [cytoplasm] + Indole [cytoplasm] => H [periplasm] + Indole [periplasm] | several | - | acrE and acrF | -
Indole transport via proton symport reversible periplasm | H [periplasm] + Indole [periplasm] <=> H [cytoplasm] + Indole [cytoplasm] | several | - | mtr | -
Lactose transport via proton aniport periplasm | H [periplasm] + Lactose [cytoplasm] => H [cytoplasm] + Lactose [periplasm] | several | - | setB or setA or ydeA | -
Lactose transport via proton symport periplasm | H [periplasm] + Lactose [periplasm] <=> H [cytoplasm] + Lactose [cytoplasm] | several | - | lacY | -
melibiose transport in via symport periplasm | H [periplasm] + Melibiose [periplasm] => H [cytoplasm] + Melibiose [cytoplasm] | several | - | melB | -
melibiose transport in via antiport periplasm | H [periplasm] + Melibiose [cytoplasm] => H [cytoplasm] + Melibiose [periplasm] | several | - | ydeA | -
L threonine transport via ABC system periplasm | ATP [cytoplasm] + H2O [cytoplasm] + L-Threonine [periplasm] => ADP [cytoplasm] + H [cytoplasm] + Phosphate [cytoplasm] + L-Threonine [cytoplasm] | several | - | livF and livG and livH and livJ and livM | -
L threonine efflux transport via proton antiport periplasm | H [periplasm] + L-Threonine [cytoplasm] => H [cytoplasm] + L-Threonine [periplasm] | several | - | rhtA or rhtC | -
L threonine reversible transport via proton symport periplasm | H [periplasm] + L-Threonine [periplasm] <=> H [cytoplasm] + L-Threonine [cytoplasm] | several | - | tdcC | -
L threonine via sodium symport periplasm | Sodium [periplasm] + L-Threonine [periplasm] => Sodium [cytoplasm] + L-Threonine [cytoplasm] | several | - | sstT | -